Pathway figure: Epidermal growth factor receptor (EGFR) pathway activation during HNSCC carcinogenic process
Paper: Targeting the Epidermal Growth Factor Receptor for Head and Neck Cancer Chemoprevention. Milena P. Mak, et al. Oral Oncol. ;50(10):918-923. PMC4090290, F1
Text mining of the figure suggests these Homo sapiens genes: MT-CO2, EGFR, TGFA, EGF, JAK2, STAT3, MTOR

Caption: Epidermal growth factor receptor (EGFR) pathway activation during HNSCC carcinogenic process. Loss of heterozigosity (LOH), EGFR overexpression/amplification and cyclooxygenase-2 (COX2) dysregulation in pre-malignant lesions have been associated with invasive cancer risk. EGFR activation contributes to acquisition of cancer hallmarks represented in the figure. EGFR can be inhibited by the use of monoclonal antibodies (cetuximab, panitumumab, zalatumumab) and tyrosine kinase inhibitors (erlotinib, gefitinib, vandetanib and afatinib). Vandetanib and afatinib exhibit multikinase activity against other targets such as the vascular endothelial growth factor (VEGF) receptor (vandetanib) and HER-2 (afatinib).
